Organism: Methanococcus maripaludis (strain DSM 14266 / JCM 13030 / NBRC 101832 / S2 / LL)

Member: Thiamine thiazole synthase, gene thi4 (MMP1352), UniProt Q6LXJ8, EC 2.4.2.59
  hydrogen sulfide + glycine + NAD(+) = ADP-5-ethyl-4-methylthiazole-2-carboxylate + nicotinamide + 3 H2O + H(+) [RHEA:55704]
  Cofactors: Fe(2+)
  Evidence for the pathway: by sequence model
Member: Phosphomethylpyrimidine synthase, gene thiC (MMP0187), UniProt P61428, EC 4.1.99.17
  5-amino-1-(5-phospho-beta-D-ribosyl)imidazole + S-adenosyl-L-methionine = 4-amino-2-methyl-5-(phosphooxymethyl)pyrimidine + CO + 5'-deoxyadenosine + formate + L-methionine + 3 H(+) [RHEA:24840]
  Cofactors: [4Fe-4S] cluster
  Function: Catalyzes the synthesis of the hydroxymethylpyrimidine phosphate (HMP-P) moiety of thiamine from aminoimidazole ribotide (AIR) in a radical S-adenosyl-L-methionine (SAM)-dependent reaction.
  Evidence for the pathway: by sequence model

Sub-pathway: 4-methyl-5-(2-phosphoethyl)-thiazole from 5-(2-hydroxyethyl)-4-methylthiazole
Step 1 of 1: Hydroxyethylthiazole kinase, gene thiM (MMP1138), UniProt Q6LY53, EC 2.7.1.50
  5-(2-hydroxyethyl)-4-methylthiazole + ATP = 4-methyl-5-(2-phosphooxyethyl)-thiazole + ADP + H(+) [RHEA:24212]
  Cofactors: Mg(2+)
  Evidence for the pathway: by sequence model

Sub-pathway: thiamine phosphate from 4-amino-2-methyl-5-diphosphomethylpyrimidine and 4-methyl-5-(2-phosphoethyl)-thiazole
Step 1 of 1: Thiamine-phosphate synthase, gene thiE (MMP1139), UniProt P61413, EC 2.5.1.3
  2-[(2R,5Z)-2-carboxy-4-methylthiazol-5(2H)-ylidene]ethyl phosphate + 4-amino-2-methyl-5-(diphosphooxymethyl)pyrimidine + 2 H(+) = thiamine phosphate + CO2 + diphosphate [RHEA:47844]
  2-(2-carboxy-4-methylthiazol-5-yl)ethyl phosphate + 4-amino-2-methyl-5-(diphosphooxymethyl)pyrimidine + 2 H(+) = thiamine phosphate + CO2 + diphosphate [RHEA:47848]
  4-methyl-5-(2-phosphooxyethyl)-thiazole + 4-amino-2-methyl-5-(diphosphooxymethyl)pyrimidine + H(+) = thiamine phosphate + diphosphate [RHEA:22328]
  Cofactors: Mg(2+)
  Evidence for the pathway: by sequence model

Pathway: thiamine diphosphate biosynthesis (cofactor biosynthesis) in Methanococcus maripaludis (strain DSM 14266 / JCM 13030 / NBRC 101832 / S2 / LL).
